# Phosphoramide mustard
KEGG compound C07647
Also called: Phosphamide mustard

Properties
  Formula: C4H11Cl2N2O2P
  Exact mass: 219.9935
  Mol weight: 221.02

Reactions
  Aldophosphamide <=> Phosphoramide mustard + Acrolein (R08279)

Pathways
  Drug metabolism - cytochrome P450 (map00982)

Cross-references
  CAS: 10159-53-2
  PubChem: 9849
  ChEBI: 8163
  J-GLOBAL: J227.454J
